MNXR116487: O-phospho-L-seryl-tRNA:Cys-tRNA synthase

Reaction: hydrogen sulfide + an O-phospho-L-seryl-[tRNACys] = an L-cysteinyl-[tRNACys] + phosphate
Not balanced or not checked.
Compounds:
- hydrogen sulfide (MNXM1366460; chebi:29919), HS, charge -1, SMILES [H][S-]
- an O-phospho-L-seryl-[tRNACys] (MNXM727312; metacycM:L-SEP-tRNACys), C31H39N12O26P4*, charge -4, SMILES [*]OP(=O)([O-])OC[C@H]1O[C@@H](N2C=CC(N)=NC2=O)[C@H](O)[C@@H]1OP(=O)([O-])OC[C@H]1O[C@@H](N2C=CC(N)=NC2=O)[C@H](O)[C@@H]1OP(=O)([O-])OC[C@H]1O[C@@H](N2C=NC3=C(N)N=CN=C32)[C@H](OC(=O)[C@@H]([NH3+])COP(=O)([O-])[O-])[C@@H]1O
- an L-cysteinyl-[tRNACys] (MNXM90012; metacycM:Charged-CYS-tRNAs), C31H40N12O22P3S*, charge -2, SMILES [*]OP(=O)([O-])OC[C@H]1O[C@@H](N2C=CC(N)=NC2=O)[C@H](O)[C@@H]1OP(=O)([O-])OC[C@H]1O[C@@H](N2C=CC(N)=NC2=O)[C@H](O)[C@@H]1OP(=O)([O-])OC[C@H]1O[C@@H](N2C=NC3=C(N)N=CN=C32)[C@H](OC(=O)[C@@H]([NH3+])CS)[C@@H]1O
- phosphate (MNXM9; chebi:43474), HO4P, charge -2, SMILES [H]OP(=O)([O-])[O-]
EC numbers: 2.5.1.73 (O-phospho-L-seryl-tRNA:Cys-tRNA synthase)

The same reaction in each source database:
- MetaCyc RXN-10719: an O-phospho-L-seryl-[tRNACys] + hydrogen sulfide => an L-cysteinyl-[tRNACys] + phosphate
